A KEGG ortholog group

[Functional classification]
- KEGG Orthology (KO) > Brite Hierarchies > Protein families: genetic information processing > Spliceosome
- KEGG Orthology (KO) > Brite Hierarchies > Protein families: genetic information processing > Transfer RNA biogenesis
- KEGG Orthology (KO) > Brite Hierarchies > Protein families: genetic information processing > Translation factors
- Spliceosome > Other splicing related proteins > Proteins involved in snRNP biogenesis > Other proteins involved in snRNP biogenesis
- Transfer RNA biogenesis > Eukaryotic type > tRNA modification factors > Methyltransferases
- Translation factors > Eukaryotic type > Release factors

This ortholog is multifunctional methyltransferase subunit TRM112.
KEGG ortholog K15448
Symbol: TRM112, TRMT112

[Genes in model organisms]
- Homo sapiens (human): TRMT112
- Mus musculus (house mouse): Trmt112
- Drosophila melanogaster (fruit fly): Trmt112
- Caenorhabditis elegans (nematode): C04H5.1
- Saccharomyces cerevisiae (budding yeast): TRM112
- Arabidopsis thaliana (thale cress): AT1G22270, AT1G78190
- Rattus norvegicus (rat): Trmt112
- Danio rerio (zebrafish): trmt112
- Schizosaccharomyces pombe (fission yeast): trm112
- Oryza sativa japonica (Japanese rice): 4343952

[References]
- Liger D et al. Mechanism of activation of methyltransferases involved in translation by the Trm112 'hub' protein. Nucleic Acids Res 39:6249-59 (2011) doi:10.1093/nar/gkr176
- Purushothaman SK et al. Trm11p and Trm112p are both required for the formation of 2-methylguanosine at position 10 in yeast tRNA. Mol Cell Biol 25:4359-70 (2005) doi:10.1128/MCB.25.11.4359-4370.2005
